Target: COX7A2L
Organism: Homo sapiens
Identifier: O14548
Protein name: Cytochrome c oxidase subunit 7A2-like, mitochondrial

Regulation collected from pathway and interaction resources:
MAP3K5 (Mitogen-activated protein kinase kinase kinase 5) activates COX7A2L [SIGNOR; PMID 28039481]
MYC (Myc proto-oncogene protein) induces transcription of COX7A2L [DoRothEA-A, HTRI, HTRIdb, RegNetwork, TRED, DoRothEA confidence A; PMID 12747840]
TP53 (Cellular tumor antigen p53) induces transcription of COX7A2L [HTRI, HTRIdb, DoRothEA confidence D; PMID 16980608]
Binding partners, no direction known: MAGEA11 [HPRD, SPIKE; PMID 16189514]

Intercellular roles and location: intracellular, transmembrane, transmembrane predicted